A KEGG ortholog group

## Reactions catalysed
* ATP + 1-Phosphatidyl-D-myo-inositol 4,5-bisphosphate <=> ADP + Phosphatidylinositol-3,4,5-trisphosphate (R04545)

## Pathways
* Inositol phosphate metabolism (map00562)
* Metabolic pathways (map01100)
* cGMP-PKG signaling pathway (map04022)
* Chemokine signaling pathway (map04062)
* Phospholipase D signaling pathway (map04072)
* PI3K-Akt signaling pathway (map04151)
* Adrenergic signaling in cardiomyocytes (map04261)
* Apelin signaling pathway (map04371)
* Platelet activation (map04611)
* Cholinergic synapse (map04725)
* Oxytocin signaling pathway (map04921)
* Salmonella infection (map05132)
* Toxoplasmosis (map05145)
* Kaposi sarcoma-associated herpesvirus infection (map05167)

## Diseases
* Combined immunodeficiency (H00093)

## Functional classification
* KEGG Orthology (KO) > Brite Hierarchies > Protein families: genetic information processing > Membrane trafficking
* Enzymes > 2. Transferases > 2.7  Transferring phosphorus-containing groups > 2.7.1  Phosphotransferases with an alcohol group as acceptor > 2.7.1.153  phosphatidylinositol-4,5-bisphosphate 3-kinase
* Membrane trafficking > Endocytosis > Rab GTPases and associated proteins > Rab associated proteins

This ortholog is phosphatidylinositol-4,5-bisphosphate 3-kinase catalytic subunit gamma.
KEGG ortholog K21289
Symbol: PIK3CG
EC: 2.7.1.153

## Genes in model organisms
* Homo sapiens (human): PIK3CG
* Mus musculus (house mouse): Pik3cg
* Rattus norvegicus (rat): Pik3cg
* Danio rerio (zebrafish): pik3cg, si:rp71-17i16.5

## Cross-references
* GO: 0046934

## References
* Stoyanov B et al. Cloning and characterization of a G protein-activated human phosphoinositide-3 kinase. Science 269:690-3 (1995) PMID:7624799
